Curated chemical-gene interactions, Comparative Toxicogenomics Database
Organism: Homo sapiens

The compound results in increased expression of protein:
- ANXA5, BCL2L1, CASP1, CASP10, CASP8, CCNC, CCND1, CSF2, CXCL10, CXCL8, DNAJA1, ERCC1, ERCC3, GADD45A, HSF1, HSP90AA2P, HSPA1A, HSPA2, HSPA4, HSPA6, HSPD1, HSPE1, HSPH1, IL18, IL1A, IL1B, IL6, LTA, MT2A, NFKB1, NFKBIA, PRDX1, RAD23A, TNF, XRCC2 (PMID 20855422)
- SOD1, SOD2 (PMID 20831825)
- CDKN1A (PMID 20705543)

The compound results in decreased expression of protein:
- ATM, CAT, CCL4, CHEK2, CRYAB, CYP1A1, E2F1, EGR1, FASLG, FMO1, FMO5, GPX1, HSP90AB1, HSPA5, HSPA8, HSPB1, IGFBP6, MDM2, MIF, NOS2, PCNA, PRDX2, PTGS1, SERPINE1, SOD1, TNFSF10, UGT1A4, UNG, XRCC1 (PMID 20855422)

The compound affects the expression of protein:
- BAX, CCL21, CCL3, CCNG1, CYP2E1, CYP7A1, DDB1, DDIT3, EPHX2, GDF15, GSR, GSTM3, HSPA1L, POR, PRDX1, RAD50, TNFRSF1A, TP53 (PMID 20855422)
- APEX1 (PMID 24598051)

The compound results in increased expression of mRNA:
- ANXA10, ATF3, CXCL2, CXCL8, HMOX1, PDK4, PHLDA1, PTGS2, SOD2, TFPI2 (PMID 20831825)
- IL6, TNF (PMID 24401117)

The compound results in decreased expression of mRNA:
- CDKN1C, CNN1, CYP24A1, KLHL4, MAP3K7CL, NREP, OXTR, PLCL1, PPL, TMT1A (PMID 20831825)

The compound results in increased phosphorylation of protein:
- MAP3K8, MAPK1, MAPK3 (PMID 23017228)

The compound results in increased secretion of protein:
- CSF3, IL1B (PMID 23017228)

The compound results in decreased expression of mRNA alternative form:
- CXCL8 (PMID 20831825)

The compound results in increased expression of:
- CXCL8 (PMID 21605006)

Interactions in context:
- [the compound results in increased secretion of IL1B protein] which results in increased secretion of CSF2 protein (PMID 23017228)
- Deferoxamine promotes the reaction [the compound results in increased expression of CXCL8] (PMID 21605006)
- Iron inhibits the reaction [the compound results in increased expression of CXCL8] (PMID 21605006)
- [the compound results in increased secretion of IL1B protein] which results in increased phosphorylation of MAP3K8 protein (PMID 23017228)
- tyrosyl-valyl-alanyl-aspartic acid fluoromethyl ketone analog inhibits the reaction [the compound results in increased secretion of IL1B protein] (PMID 23017228)
- the compound results in increased phosphorylation of and results in increased stability of TP53 protein (PMID 20705543)
- XRCC1 results in decreased susceptibility to the compound (PMID 20705543)

Effects on cell and tissue processes:
- the compound results in increased DNA modification, in Lung (PMID 24598051)
- [the compound results in increased DNA modification] which results in increased abundance of 8-nitroguanine, in Lung (PMID 24598051)
- the compound affects gene expression, in Respiratory System, Epithelial Cells (PMID 20855422)
- the compound affects inflammatory response, in Respiratory System, Epithelial Cells (PMID 20855422)
- the compound results in increased lipid oxidation, in Macrophages, Cell Line, Tumor (PMID 23017228)
- [the compound results in increased lipid oxidation] which results in increased abundance of Lipid Peroxides, in Macrophages, Cell Line, Tumor (PMID 23017228)
- [the compound results in increased secretion of IL1B protein] which results in increased negative regulation of cell death, in Lung, Epithelial Cells, Cell Line, Transformed (PMID 23017228)
- the compound results in increased positive regulation of cell death, in Bronchi, Epithelial Cells, Cells, Cultured (PMID 24401117)
- [the compound results in increased secretion of IL1B protein] which results in increased positive regulation of DNA-binding transcription factor activity, in Lung, Epithelial Cells, Cell Line, Transformed (PMID 23017228)
- the compound results in increased protein oxidation, in Macrophages, Cell Line, Tumor (PMID 23017228)
- tyrosyl-valyl-alanyl-aspartic acid fluoromethyl ketone analog inhibits the reaction [the compound results in increased protein oxidation], in Macrophages, Cell Line, Tumor (PMID 23017228)

Compound: Asbestos, Amphibole (MeSH D017636)
